2-hydroxy-4-methylthiobutanoate (cpd22694) in ModelSEED biochemistry

formula C5H9O3S, charge -1, mass 150.0; SMILES CSCC[C@@H](O)C(=O)[O-]; InChIKey ONFOSYPQQXJWGS-SCSAIBSYSA-M

Synonyms: (2R)-2-hydroxy-4-(methylsulfanyl)butanoate; 2-hydroxy-4-(methylsulfanyl)butanoate; 2-hydroxy-4-(methylthio)butyric acid; 2-hydroxy-4-methylthiobutyrate; 4-methylthio-2-hydroxybutanoate; 4-methylthio-2-hydroxybutyrate; D-2-hydroxy-4-methylthiobutanoate; D-2-hydroxy-4-methylthiobutyrate

MetaCyc CPD-10468; ChEBI 155852

Formed in:
- 4-methylthio 2-oxobutyrate + Donor-H2 <=> Acceptor + 2-hydroxy-4-methylthiobutanoate (rxn25813)
Consumed in:
- 2-hydroxy-4-methylthiobutanoate + Methylated-methyl-acceptors <=> 4-dimethylsulfonio-2-hydroxybutyrate + Demethylated-methyl-acceptors (rxn25814)
- NADP + 2-hydroxy-4-methylthiobutanoate <=> NADPH + H+ + 4-methylthio 2-oxobutyrate (rxn55692)
- S-Adenosyl-L-methionine + 2-hydroxy-4-methylthiobutanoate <=> S-Adenosyl-homocysteine + 4-dimethylsulfonio-2-hydroxybutyrate (rxn55693)
- NAD + 2-hydroxy-4-methylthiobutanoate <=> NADH + H+ + 4-methylthio 2-oxobutyrate (rxn60611)